EC 1.17.1.9: formate dehydrogenase (BRENDA) (part 5 of 8)
Reaction: formate + NAD+ = CO2 + NADH + H+

Ordu, E.; Yelboga, E.; Secundo, F.; Sessions, R.; Karagüler, N. The effect of methionine to cysteine substitution on the stability of formate dehydrogenase from Candida methylica (2012), J. Mol. Catal. B, 82, 109-114.
Organisms: [Candida] methylica
Natural substrates and products: formate + NAD+ -> CO2 + NADH + H+
Cofactors: NAD+
Variants: D62C (the mutant has 6% of the activity of the native enzyme in reducing conditions, but it has no observable activity in oxidizing conditions); M1C (the catalytic efficiency (kcat/KM) of the mutant is 63% better than that of the native enzyme and the Tm value of this mutant is significantly higher than that of the native enzyme. The affinity of the mutant for formate is increased 31% than that of the native enzyme); M1C/D62C (the mutant has only 3.75% and 1.6% of the catalytic efficiency of the native enzyme in oxidizing and reducing conditions, respectively)
Thermal stability: 25-50 °C (the enzyme remains stable from 25-50°C and rapidly loses activity at higher temperatures (inactive at 60°C))
Cloning: expressed in Escherichia coli JM105 cells
Purification: Ni-NTA column chromatography
Names used: FDH; NAD+-dependent formate dehydrogenase

Netto, C.; Nakamura, M.; Andrade, L.; Toma, H. Improving the catalytic activity of formate dehydrogenase from Candida boidinii by using magnetic nanoparticles (2012), J. Mol. Catal. B, 84, 136-143.
Organisms: [Candida] boidinii
Natural substrates and products: formate + NAD+ -> CO2 + NADH + H+
Cofactors: NAD+
pH range: 5.5-8.5
Temperature optimum: 37 °C (free enzyme)
Stability: formate dehydrogenase immobilized on magnetic glyoxylagarose support suffers a decrease in formate conversion with the increase in immobilization time. MagNP-APTS/FDH (enzyme on a magnetic support containing a silica gel coated magnetite core which is further silanized with a minopropyltriethoxysilane minopropyltriethoxysilane) shows increased stability when incubated for up to 1 h at 60°C and pH 7.5, while MagNP-APTS/glyoxyl-agarose/FDH (enzyme on a magnetic support consisting of magnetite-aminopropyltriethoxysilane coatedwith glyoxyl-agarose) is completely inactive after 20 min of incubation
Names used: FDH

Ordu, E.; Sessions, R.; Clarke, A.; Karagüler, N. Effect of surface electrostatic interactions on the stability and folding of formate dehydrogenase from Candida methylica (2013), J. Mol. Catal. B, 95, 23-28.
Organisms: [Candida] methylica
Protein: FDH1 (Q00498)
Natural substrates and products: formate + NAD+ -> CO2 + NADH + H+
Cofactors: NAD+
KM: 2.3 mM for formate (mutant enzyme Y160E, at pH 8.0 and 25°C); 2.7 mM for formate (mutant enzyme Y160R, at pH 8.0 and 25°C); 3.9 mM for formate (mutant enzyme N187E, at pH 8.0 and 25°C); 4.4 mM for formate (mutant enzyme N147R, at pH 8.0 and 25°C); 4.4 mM for formate (mutant enzyme Y302R, at pH 8.0 and 25°C); 4.75 mM for formate (wild type enzyme, at pH 8.0 and 25°C); 5.1 mM for formate (mutant enzyme Q105R, at pH 8.0 and 25°C); 5.3 mM for formate (mutant enzyme H13E, at pH 8.0 and 25°C); 5.5 mM for formate (mutant enzyme N187E/Q105R, at pH 8.0 and 25°C); 5.9 mM for formate (mutant enzyme N187E/N147R, at pH 8.0 and 25°C)
kcat: 0.25 s-1 for formate (mutant enzyme Y302R, at pH 8.0 and 25°C); 0.3 s-1 for formate (mutant enzyme Y160R, at pH 8.0 and 25°C); 0.5 s-1 for formate (mutant enzyme N187E/N147R, at pH 8.0 and 25°C); 0.55 s-1 for formate (mutant enzyme H13E, at pH 8.0 and 25°C); 0.6 s-1 for formate (mutant enzyme N187E/Q105R, at pH 8.0 and 25°C); 0.7 s-1 for formate (mutant enzyme N187E, at pH 8.0 and 25°C); 0.8 s-1 for formate (mutant enzyme Y160E, at pH 8.0 and 25°C); 0.85 s-1 for formate (mutant enzyme N147R, at pH 8.0 and 25°C); 1.13 s-1 for formate (wild type enzyme, at pH 8.0 and 25°C); 1.2 s-1 for formate (mutant enzyme Q105R, at pH 8.0 and 25°C)
kcat/KM: 0.06 mM-1 s-1 for formate (mutant enzyme Y302R, at pH 8.0 and 25°C); 0.08 mM-1 s-1 for formate (mutant enzyme N187E/N147R, at pH 8.0 and 25°C); 0.1 mM-1 s-1 for formate (mutant enzyme H13E, at pH 8.0 and 25°C); 0.11 mM-1 s-1 for formate (mutant enzyme N187E/Q105R, at pH 8.0 and 25°C); 0.11 mM-1 s-1 for formate (mutant enzyme Y160R, at pH 8.0 and 25°C); 0.18 mM-1 s-1 for formate (mutant enzyme N187E, at pH 8.0 and 25°C); 0.2 mM-1 s-1 for formate (mutant enzyme N147R, at pH 8.0 and 25°C); 0.24 mM-1 s-1 for formate (wild type enzyme, at pH 8.0 and 25°C); 0.24 mM-1 s-1 for formate (mutant enzyme Q105R, at pH 8.0 and 25°C); 0.35 mM-1 s-1 for formate (mutant enzyme Y160E, at pH 8.0 and 25°C)
Variants: H13E (the mutant shows decreased catalytic efficiency compared to the wild type enzyme); N147R (the mutant shows decreased catalytic efficiency compared to the wild type enzyme); N187E (the mutant shows decreased catalytic efficiency compared to the wild type enzyme); N187E/N147R (the mutant shows decreased catalytic efficiency compared to the wild type enzyme); N187E/Q105R (the mutant shows decreased catalytic efficiency compared to the wild type enzyme); N300E (inactive); N300E/N147R (inactive); Q105R (the mutant shows wild type catalytic efficiency); Y160E (the mutant shows increased catalytic efficiency compared to the wild type enzyme); Y160R (the mutant shows decreased catalytic efficiency compared to the wild type enzyme); Y302E (inactive); Y302R (the mutant shows decreased catalytic efficiency compared to the wild type enzyme)
Subunits: x * 42000, SDS-PAGE
Molecular weight: 42000 Da (x * 42000, SDS-PAGE)
Thermal stability: 50-60 °C (the wild type enzyme retains full activity after 20 min incubation at 50°C and shows 85.5 and 6.6% activity after 20 min incubation at 55 and 60°C, respectively)
Cloning: expressed in Escherichia JM105 cells
Names used: FDH; NAD+-dependent formate dehydrogenase

Froehlich, P.; Albert, K.; Bertau, M. Formate dehydrogenase - a biocatalyst with novel applications in organic chemistry (2011), Org. Biomol. Chem., 9, 7941-7950.
Organisms: [Candida] boidinii
Natural substrates and products: formate + NAD+ => CO2 + NADH + H+
Substrates and products: 4-(formyloxy)butyl acetate + NAD+ -> ? (59% conversion); butyl formate + NAD+ -> ? (41% conversion); ethyl formate + NAD+ -> ? (26% conversion); methyl formate + NAD+ -> ? (23% conversion); phenyl formate + NAD+ -> ? (86% conversion); propyl formate + NAD+ -> ? (39% conversion)
Cofactors: NAD+
Inhibitors (-): 4-hydroxybutyl acetate (IC50 of 15.6 vol%); ethanol (IC50 of 4.8 vol%); Isopropanol (IC50 of 4.7 vol%); methanol (IC50 of 10.2 vol%); n-butanol (IC50 of 1.4 vol%); n-Propanol (IC50 of 2.5 vol%); phenol (IC50 of 0.32 vol%)
KM: 1.7 mM for phenyl formate (in 100 mM potassium phosphate buffer at pH 7.5, at 30°C); 2.9 mM for methyl formate (in 100 mM potassium phosphate buffer at pH 7.5, at 30°C); 4.1 mM for ethyl formate (in 100 mM potassium phosphate buffer at pH 7.5, at 30°C); 4.4 mM for formate (in 100 mM potassium phosphate buffer at pH 7.5, at 30°C); 4.7 mM for propyl formate (in 100 mM potassium phosphate buffer at pH 7.5, at 30°C)
Names used: FDH

Alekseeva, A.; Serenko, A.; Kargov, I.; Savin, S.; Kleymenov, S.; Tishkov, V. Engineering catalytic properties and thermal stability of plant formate dehydrogenase by single-point mutations (2012), Protein Eng., 25, 781-788.
Organisms: Glycine max
Natural substrates and products: formate + NAD+ -> CO2 + NADH + H+
Cofactors: NAD+
Inhibitors (-): azide
KM: 1.5 mM for formate (wild type enzyme, in 0.1 M sodium phosphate buffer, pH 7.0, at 30°C); 4.1 mM for formate (mutant enzyme F290S, in 0.1 M sodium phosphate buffer, pH 7.0, at 30°C); 4.5 mM for formate (mutant enzyme F290N, in 0.1 M sodium phosphate buffer, pH 7.0, at 30°C); 5 mM for formate (mutant enzyme F290D, in 0.1 M sodium phosphate buffer, pH 7.0, at 30°C); 9.1 mM for NAD+ (mutant enzyme F290S, in 0.1 M sodium phosphate buffer, pH 7.0, at 30°C); 12.8 mM for NAD+ (mutant enzyme F290D, in 0.1 M sodium phosphate buffer, pH 7.0, at 30°C); 13.3 mM for NAD+ (wild type enzyme, in 0.1 M sodium phosphate buffer, pH 7.0, at 30°C); 14 mM for NAD+ (mutant enzyme F290N, in 0.1 M sodium phosphate buffer, pH 7.0, at 30°C)
kcat: 2.8 s-1 for NAD+ (mutant enzyme F290N, in 0.1 M sodium phosphate buffer, pH 7.0, at 30°C); 2.8 s-1 for formate (mutant enzyme F290N, in 0.1 M sodium phosphate buffer, pH 7.0, at 30°C); 2.9 s-1 for NAD+ (wild type enzyme, in 0.1 M sodium phosphate buffer, pH 7.0, at 30°C); 2.9 s-1 for formate (wild type enzyme, in 0.1 M sodium phosphate buffer, pH 7.0, at 30°C); 4.1 s-1 for NAD+ (mutant enzyme F290S, in 0.1 M sodium phosphate buffer, pH 7.0, at 30°C); 4.1 s-1 for formate (mutant enzyme F290S, in 0.1 M sodium phosphate buffer, pH 7.0, at 30°C); 5.1 s-1 for NAD+ (mutant enzyme F290D, in 0.1 M sodium phosphate buffer, pH 7.0, at 30°C); 5.1 s-1 for formate (mutant enzyme F290D, in 0.1 M sodium phosphate buffer, pH 7.0, at 30°C)
kcat/KM: 0.62 mM-1 s-1 for formate (mutant enzyme F290N, in 0.1 M sodium phosphate buffer, pH 7.0, at 30°C); 1 mM-1 s-1 for formate (mutant enzyme F290S, in 0.1 M sodium phosphate buffer, pH 7.0, at 30°C); 1.02 mM-1 s-1 for formate (mutant enzyme F290D, in 0.1 M sodium phosphate buffer, pH 7.0, at 30°C); 1.93 mM-1 s-1 for formate (wild type enzyme, in 0.1 M sodium phosphate buffer, pH 7.0, at 30°C); 200 mM-1 s-1 for NAD+ (mutant enzyme F290N, in 0.1 M sodium phosphate buffer, pH 7.0, at 30°C); 220 mM-1 s-1 for NAD+ (wild type enzyme, in 0.1 M sodium phosphate buffer, pH 7.0, at 30°C); 400 mM-1 s-1 for NAD+ (mutant enzyme F290D, in 0.1 M sodium phosphate buffer, pH 7.0, at 30°C); 450 mM-1 s-1 for NAD+ (mutant enzyme F290S, in 0.1 M sodium phosphate buffer, pH 7.0, at 30°C)
Variants: F290D (the Km for formate is increased while KM for NAD+ does not change. The mutation increases the Tm values by 4.3°C. The catalytic efficiency for NAD+ is about 2fold higher compared to the wild type enzyme); F290N (the Km for formate is increased while KM for NAD+ does not change. The mutation increases the Tm values by 2.9°C. The catalytic efficiency for NAD+ is about 2fold higher compared to the wild type enzyme); F290S (the Km for formate is increased while Km for NAD+ slightly increases. The mutation increases the Tm values by 7.8°C. The catalytic efficiency for NAD+ is slightly decreased compared to the wild type enzyme)
Cloning: expressed in Escherichia coli BL21(DE3)CodonPlus/pLysS cells
Purification: ammonium sulfate precipitation, phenyl Sepharose column chromatography, and Sephadex G-25 gel filtration
Names used: FDH

Choe, H.; Ha, J.M.; Joo, J.C.; Kim, H.; Yoon, H.J.; Kim, S.; Son, S.H.; Gengan, R.M.; Jeon, S.T.; Chang, R.; Jung, K.D.; Kim, Y.H.; Lee, H.H. Structural insights into the efficient CO2-reducing activity of an NAD-dependent formate dehydrogenase from Thiobacillus sp. KNK65MA (2015), Acta Crystallogr. Sect. D, 71, 313-323.
Organisms: Thiobacillus sp., Thiobacillus sp. KNK65MA
Protein: fdh65MA (Q76EB7) [Thiobacillus sp., Thiobacillus sp. KNK65MA]
Natural substrates and products: formate + NAD+ -> CO2 + NADH + H+ [Thiobacillus sp., Thiobacillus sp. KNK65MA]
Cofactors: NAD+ [Thiobacillus sp.]
Crystal structure: sitting drop vapor diffusion method, using 0.1 M HEPES pH 7.0, 25% (w/v) polyethylene glycol 6000, 1.2 M lithium chloride [Thiobacillus sp.]
Cloning: expressed in Escherichia coli BL21(DE3) cells [Thiobacillus sp.]
Purification: glutathione Sepharose column chromatography and Superdex 200 gel filtration [Thiobacillus sp.]
Names used: NAD-dependent FDH [Thiobacillus sp.]; NAD-dependent formate dehydrogenase [Thiobacillus sp.]

Alekseeva, A.A.; Kargov, I.S.; Kleimenov, S.Y.; Savin, S.S.; Tishkov, V.I. Additivity of the stabilization effect of single amino acid substitutions in triple mutants of recombinant formate dehydrogenase from the soybean Glycine max (2015), Acta Naturae, 7, 55-64.
Organisms: Glycine max
Substrates and products: formate + NAD+ -> CO2 + NADH + H+
Cofactors: NAD+
KM: 1.5 mM for formate (wild type enzyme, at pH 8.0 and 37°C); 2.1 mM for formate (mutant enzyme A267M, at pH 8.0 and 37°C); 2.2 mM for formate (mutant enzyme A267M/I272V/F290N, at pH 8.0 and 37°C); 2.3 mM for formate (mutant enzyme A267M/I272V/F290S, at pH 8.0 and 37°C); 2.4 mM for formate (mutant enzyme A267M/I272V, at pH 8.0 and 37°C); 2.8 mM for formate (mutant enzyme A267M/I272V/F290D, at pH 8.0 and 37°C); 4.1 mM for formate (mutant enzyme F290S, at pH 8.0 and 37°C); 4.5 mM for formate (mutant enzyme F290N, at pH 8.0 and 37°C); 5 mM for formate (mutant enzyme F290D, at pH 8.0 and 37°C); 9.1 mM for NAD+ (mutant enzyme F290S, at pH 8.0 and 37°C); 9.9 mM for NAD+ (mutant enzyme A267M, at pH 8.0 and 37°C); 12.8 mM for NAD+ (mutant enzyme F290D, at pH 8.0 and 37°C); 13.3 mM for NAD+ (wild type enzyme, at pH 8.0 and 37°C); 13.3 mM for NAD+ (mutant enzyme A267M/I272V, at pH 8.0 and 37°C); 14 mM for NAD+ (mutant enzyme F290N, at pH 8.0 and 37°C); 14.1 mM for NAD+ (mutant enzyme A267M/I272V/F290N, at pH 8.0 and 37°C); 16.1 mM for NAD+ (mutant enzyme A267M/I272V/F290S, at pH 8.0 and 37°C); 20.3 mM for NAD+ (mutant enzyme A267M/I272V/F290D, at pH 8.0 and 37°C)
kcat: 2.2 s-1 for formate (mutant enzyme A267M/I272V, at pH 8.0 and 37°C); 2.8 s-1 for formate (mutant enzyme F290N, at pH 8.0 and 37°C); 2.9 s-1 for formate (wild type enzyme, at pH 8.0 and 37°C); 2.9 s-1 for formate (mutant enzyme A267M/I272V/F290D, at pH 8.0 and 37°C); 3.2 s-1 for formate (mutant enzyme A267M/I272V/F290N, at pH 8.0 and 37°C); 3.7 s-1 for formate (mutant enzyme A267M/I272V/F290S, at pH 8.0 and 37°C); 4.1 s-1 for formate (mutant enzyme F290S, at pH 8.0 and 37°C); 5 s-1 for formate (mutant enzyme A267M, at pH 8.0 and 37°C); 5.1 s-1 for formate (mutant enzyme F290D, at pH 8.0 and 37°C)
kcat/KM: 0.62 mM-1 s-1 for formate (mutant enzyme F290D, at pH 8.0 and 37°C); 0.92 mM-1 s-1 for formate (mutant enzyme A267M/I272V, at pH 8.0 and 37°C); 1 mM-1 s-1 for formate (mutant enzyme F290S, at pH 8.0 and 37°C); 1.02 mM-1 s-1 for formate (mutant enzyme F290N, at pH 8.0 and 37°C); 1.36 mM-1 s-1 for formate (mutant enzyme A267M/I272V/F290S, at pH 8.0 and 37°C); 1.45 mM-1 s-1 for formate (mutant enzyme A267M/I272V/F290N, at pH 8.0 and 37°C); 1.61 mM-1 s-1 for formate (mutant enzyme A267M/I272V/F290D, at pH 8.0 and 37°C); 1.93 mM-1 s-1 for formate (wild type enzyme, at pH 8.0 and 37°C); 2.38 mM-1 s-1 for formate (mutant enzyme A267M, at pH 8.0 and 37°C); 140 mM-1 s-1 for NAD+ (mutant enzyme A267M/I272V/F290D, at pH 8.0 and 37°C); 170 mM-1 s-1 for NAD+ (mutant enzyme A267M/I272V, at pH 8.0 and 37°C); 200 mM-1 s-1 for NAD+ (mutant enzyme F290D, at pH 8.0 and 37°C); 220 mM-1 s-1 for NAD+ (wild type enzyme, at pH 8.0 and 37°C); 230 mM-1 s-1 for NAD+ (mutant enzyme A267M/I272V/F290N, at pH 8.0 and 37°C); 230 mM-1 s-1 for NAD+ (mutant enzyme A267M/I272V/F290S, at pH 8.0 and 37°C); 400 mM-1 s-1 for NAD+ (mutant enzyme F290N, at pH 8.0 and 37°C); 450 mM-1 s-1 for NAD+ (mutant enzyme F290S, at pH 8.0 and 37°C); 510 mM-1 s-1 for NAD+ (mutant enzyme A267M, at pH 8.0 and 37°C)
Variants: A267M (the mutant shows increased catalytic efficiency compared to the wild type enzyme); A267M/I272V (the mutant shows reduced catalytic efficiency compared to the wild type enzyme); A267M/I272V/F290D (the mutant shows reduced catalytic efficiency compared to the wild type enzyme); A267M/I272V/F290N (the mutant shows reduced catalytic efficiency compared to the wild type enzyme); A267M/I272V/F290S (the mutant shows reduced catalytic efficiency compared to the wild type enzyme); F290D (the mutant shows reduced catalytic efficiency compared to the wild type enzyme); F290N (the mutant shows reduced catalytic efficiency compared to the wild type enzyme); F290S (the mutant shows reduced catalytic efficiency compared to the wild type enzyme)
Thermal stability: 57 °C (melting temperature)
Cloning: expressed in Escherichia coli BL21(DE3) Codon Plus/pLysS cells
Purification: ammonium sulfate precipitation, phenyl Sepharose column chromatography, and Sephadex G-25 gel filtration
Names used: NAD(P)+.dependent formate dehydrogenase

Zheng, J.; Yang, T.; Zhou, J.; Xu, M.; Zhang, X.; Rao, Z. Elimination of a free cysteine by creation of a disulfide bond increases the activity and stability of Candida boidinii formate dehydrogenase (2017), Appl. Environ. Microbiol., 83, e02624-16.
Organisms: [Candida] boidinii
Protein: FDH1 (O13437)
Natural substrates and products: formate + NAD+ -> CO2 + NADH + H+
Cofactors: NAD+
Inhibitors (-): Cu2+ (the wild type enzyme is completely inactivated by 5 mM Cu2+)
KM: 0.0536 mM for NAD+ (wild type enzyme, at 30°C and pH 7.0); 0.0742 mM for NAD+ (mutant enzyme A10C, at 30°C and pH 7.0); 0.1191 mM for NAD+ (mutant enzyme A10C/I239C, at 30°C and pH 7.0); 0.1322 mM for NAD+ (mutant enzyme I239C, at 30°C and pH 7.0); 5.2 mM for formate (mutant enzyme I239C, at 30°C and pH 7.0); 5.8 mM for formate (mutant enzyme A10C/I239C, at 30°C and pH 7.0); 7.3 mM for formate (wild type enzyme, at 30°C and pH 7.0); 8.2 mM for formate (mutant enzyme A10C, at 30°C and pH 7.0)
kcat: 2.6 s-1 for NAD+ (mutant enzyme I239C, at 30°C and pH 7.0); 3.3 s-1 for NAD+ (wild type enzyme, at 30°C and pH 7.0); 4.3 s-1 for NAD+ (mutant enzyme A10C/I239C, at 30°C and pH 7.0); 6.2 s-1 for NAD+ (mutant enzyme A10C, at 30°C and pH 7.0)
kcat/KM: 20 mM-1 s-1 for NAD+ (mutant enzyme I239C, at 30°C and pH 7.0); 36 mM-1 s-1 for NAD+ (mutant enzyme A10C/I239C, at 30°C and pH 7.0); 62 mM-1 s-1 for NAD+ (wild type enzyme, at 30°C and pH 7.0); 84 mM-1 s-1 for NAD+ (mutant enzyme A10C, at 30°C and pH 7.0)
Variants: A10C (there are no significant changes in the optimum temperature and pH between variant and wild type enzyme but the mutant shows a significant increase in copper ion resistance and acid resistance, a 6.7fold increase in half-life at 60°C, and a 1.4fold increase in catalytic efficiency compared with the wild type); A10C/I239C (there are no significant changes in the optimum temperature and pH between variant and wild type enzyme); I239C (there are no significant changes in the optimum temperature and pH between variant and wild type enzyme)
pH optimum: 6.5-9.5
Temperature optimum: 45-55 °C
Thermal stability: 30-52 °C (the enzyme remains stable after 20 min at 30-52°C. The half-life temperature is 56.7°C. The enzyme is inactivated after 20 min at 60°C)
Cloning: expressed in Escherichia coli BL21(DE3) cells
Purification: HisTrap column chromatography
Names used: FDH; NAD+-dependent formate dehydrogenase

Jiang, W.; Lin, P.; Yang, R.; Fang, B. Identification of catalysis, substrate, and coenzyme binding sites and improvement catalytic efficiency of formate dehydrogenase from Candida boidinii (2016), Appl. Microbiol. Biotechnol., 100, 8425-8437.
Organisms: [Candida] boidinii, [Candida] boidinii ATCC 32195
Protein: FDH1 (O13437) [[Candida] boidinii, [Candida] boidinii ATCC 32195]
Natural substrates and products: formate + NAD+ -> CO2 + NADH + H+ [[Candida] boidinii, [Candida] boidinii ATCC 32195]
Cofactors: NAD+ [[Candida] boidinii]
KM: 2.02 mM for NAD+ (mutant enzyme V120S/N187D, at pH 9.5 and 30°C) [[Candida] boidinii]; 2.5 mM for formate (mutant enzyme V120S/N187D, at pH 9.5 and 30°C) [[Candida] boidinii]; 3.4 mM for NAD+ (wild type enzyme, at pH 9.5 and 30°C) [[Candida] boidinii]; 3.6 mM for formate (wild type enzyme, at pH 9.5 and 30°C) [[Candida] boidinii]; 3.8 mM for NAD+ (mutant enzyme N187D, at pH 9.5 and 30°C) [[Candida] boidinii]; 6.7 mM for formate (mutant enzyme N187D, at pH 9.5 and 30°C) [[Candida] boidinii]; 7.9 mM for formate (mutant enzyme V120S, at pH 9.5 and 30°C) [[Candida] boidinii]; 8.8 mM for NAD+ (mutant enzyme V120S, at pH 9.5 and 30°C) [[Candida] boidinii]
kcat: 0.7 s-1 for formate (mutant enzyme V120S/N187D, at pH 9.5 and 30°C) [[Candida] boidinii]; 1.53 s-1 for formate (wild type enzyme, at pH 9.5 and 30°C) [[Candida] boidinii]; 3.29 s-1 for formate (mutant enzyme N187D, at pH 9.5 and 30°C) [[Candida] boidinii]; 5.34 s-1 for formate (mutant enzyme V120S, at pH 9.5 and 30°C) [[Candida] boidinii]; 18.68 s-1 for NAD+ (mutant enzyme V120S/N187D, at pH 9.5 and 30°C) [[Candida] boidinii]; 22.3 s-1 for NAD+ (wild type enzyme, at pH 9.5 and 30°C) [[Candida] boidinii]; 28.99 s-1 for NAD+ (mutant enzyme N187D, at pH 9.5 and 30°C) [[Candida] boidinii]; 40.63 s-1 for NAD+ (mutant enzyme V120S, at pH 9.5 and 30°C) [[Candida] boidinii]
kcat/KM: 0.275 mM-1 s-1 for formate (mutant enzyme V120S/N187D, at pH 9.5 and 30°C) [[Candida] boidinii]; 0.423 mM-1 s-1 for formate (wild type enzyme, at pH 9.5 and 30°C) [[Candida] boidinii]; 0.491 mM-1 s-1 for formate (mutant enzyme N187D, at pH 9.5 and 30°C) [[Candida] boidinii]; 0.676 mM-1 s-1 for formate (mutant enzyme V120S, at pH 9.5 and 30°C) [[Candida] boidinii]; 5.008 mM-1 s-1 for NAD+ (mutant enzyme V120S, at pH 9.5 and 30°C) [[Candida] boidinii]; 6.618 mM-1 s-1 for NAD+ (wild type enzyme, at pH 9.5 and 30°C) [[Candida] boidinii]; 9.808 mM-1 s-1 for NAD+ (mutant enzyme N187D, at pH 9.5 and 30°C) [[Candida] boidinii]; 9.934 mM-1 s-1 for NAD+ (mutant enzyme V120S/N187D, at pH 9.5 and 30°C) [[Candida] boidinii]
Variants: N187D (the mutant shows increased catalytic efficiency compared to the wild type enzyme) [[Candida] boidinii]; V120S (the mutant has the highest catalytic efficiency with formate as it enhances the kcat and kcat/Km values 3.48fold and 1.6fold, respectively, compared to the wild type enzyme) [[Candida] boidinii]; V120S/N187D (the mutant has the highest catalytic efficiency with NAD+ as it displays an approximately 1.5fold increase in kcat/Km compared to the wild type enzyme) [[Candida] boidinii]
pH optimum: 9.5 [[Candida] boidinii]
Temperature optimum: 60 °C [[Candida] boidinii]
Thermal stability: 30-40 °C (the enzyme remains stable after 1 h at 30-40°C) [[Candida] boidinii]
Cloning: expressed in Escherichia coli BL21(DE3) cells [[Candida] boidinii]
Names used: FDH [[Candida] boidinii]

Tishkov, V.I.; Goncharenko, K.V.; Alekseeva, A.A.; Kleymenov, S.Y.; Savin, S.S. Role of a structurally equivalent phenylalanine residue in catalysis and thermal stability of formate dehydrogenases from different sources (2015), Biochemistry (Moscow), 80, 1690-1700.
Organisms: Glycine max, Pseudomonas sp.
Natural substrates and products: formate + NAD+ -> CO2 + NADH + H+ [Glycine max, Pseudomonas sp.]
Cofactors: NAD+ [Glycine max, Pseudomonas sp.]
KM: 0.0086 mM for NAD+ (mutant enzyme F290A, in 0.1 M sodium phosphate buffer, 0.01 M EDTA, pH 7.0, temperature not specified in the publication) [Glycine max]; 0.0091 mM for NAD+ (mutant enzyme F290S, in 0.1 M sodium phosphate buffer, 0.01 M EDTA, pH 7.0, temperature not specified in the publication) [Glycine max]; 0.0109 mM for NAD+ (mutant enzyme F290Y, in 0.1 M sodium phosphate buffer, 0.01 M EDTA, pH 7.0, temperature not specified in the publication) [Glycine max]; 0.0117 mM for NAD+ (mutant enzyme F290Q, in 0.1 M sodium phosphate buffer, 0.01 M EDTA, pH 7.0, temperature not specified in the publication) [Glycine max]; 0.0128 mM for NAD+ (mutant enzyme F290D, in 0.1 M sodium phosphate buffer, 0.01 M EDTA, pH 7.0, temperature not specified in the publication) [Glycine max]; 0.0133 mM for NAD+ (wild type enzyme, in 0.1 M sodium phosphate buffer, 0.01 M EDTA, pH 7.0, temperature not specified in the publication) [Glycine max]; 0.0137 mM for NAD+ (mutant enzyme F290E, in 0.1 M sodium phosphate buffer, 0.01 M EDTA, pH 7.0, temperature not specified in the publication) [Glycine max]; 0.014 mM for NAD+ (mutant enzyme F290N, in 0.1 M sodium phosphate buffer, 0.01 M EDTA, pH 7.0, temperature not specified in the publication) [Glycine max]; 0.0143 mM for NAD+ (mutant enzyme F290T, in 0.1 M sodium phosphate buffer, 0.01 M EDTA, pH 7.0, temperature not specified in the publication) [Glycine max]; 0.041 mM for NAD+ (wild type enzyme, in 0.1 M sodium phosphate buffer, 0.01 M EDTA, pH 7.0, temperature not specified in the publication) [Pseudomonas sp.]; 0.055 mM for NAD+ (mutant enzyme F311Y, in 0.1 M sodium phosphate buffer, 0.01 M EDTA, pH 7.0, temperature not specified in the publication) [Pseudomonas sp.]; 0.168 mM for NAD+ (mutant enzyme F311N, in 0.1 M sodium phosphate buffer, 0.01 M EDTA, pH 7.0, temperature not specified in the publication) [Pseudomonas sp.]; 0.17 mM for NAD+ (mutant enzyme F311S, in 0.1 M sodium phosphate buffer, 0.01 M EDTA, pH 7.0, temperature not specified in the publication) [Pseudomonas sp.]; 0.23 mM for NAD+ (mutant enzyme F311D, in 0.1 M sodium phosphate buffer, 0.01 M EDTA, pH 7.0, temperature not specified in the publication) [Pseudomonas sp.]; 0.9 mM for formate (mutant enzyme F290Y, in 0.1 M sodium phosphate buffer, 0.01 M EDTA, pH 7.0, temperature not specified in the publication) [Glycine max]; 1.1 mM for formate (mutant enzyme F290A, in 0.1 M sodium phosphate buffer, 0.01 M EDTA, pH 7.0, temperature not specified in the publication) [Glycine max]; 1.2 mM for formate (mutant enzyme F290Q, in 0.1 M sodium phosphate buffer, 0.01 M EDTA, pH 7.0, temperature not specified in the publication) [Glycine max]; 1.3 mM for formate (mutant enzyme F290T, in 0.1 M sodium phosphate buffer, 0.01 M EDTA, pH 7.0, temperature not specified in the publication) [Glycine max]; 1.5 mM for formate (wild type enzyme, in 0.1 M sodium phosphate buffer, 0.01 M EDTA, pH 7.0, temperature not specified in the publication) [Glycine max]; 2.9 mM for formate (mutant enzyme F290E, in 0.1 M sodium phosphate buffer, 0.01 M EDTA, pH 7.0, temperature not specified in the publication) [Glycine max]; 3.2 mM for formate (wild type enzyme, in 0.1 M sodium phosphate buffer, 0.01 M EDTA, pH 7.0, temperature not specified in the publication) [Pseudomonas sp.]; 3.7 mM for formate (mutant enzyme F311Y, in 0.1 M sodium phosphate buffer, 0.01 M EDTA, pH 7.0, temperature not specified in the publication) [Pseudomonas sp.]; 4.1 mM for formate (mutant enzyme F290S, in 0.1 M sodium phosphate buffer, 0.01 M EDTA, pH 7.0, temperature not specified in the publication) [Glycine max]; 4.5 mM for formate (mutant enzyme F290N, in 0.1 M sodium phosphate buffer, 0.01 M EDTA, pH 7.0, temperature not specified in the publication) [Glycine max]; 5 mM for formate (mutant enzyme F290D, in 0.1 M sodium phosphate buffer, 0.01 M EDTA, pH 7.0, temperature not specified in the publication) [Glycine max]; 19.2 mM for formate (mutant enzyme F311N, in 0.1 M sodium phosphate buffer, 0.01 M EDTA, pH 7.0, temperature not specified in the publication) [Pseudomonas sp.]
KM: 22.7 mM for formate (mutant enzyme F311S, in 0.1 M sodium phosphate buffer, 0.01 M EDTA, pH 7.0, temperature not specified in the publication) [Pseudomonas sp.]; 29.8 mM for formate (mutant enzyme F311D, in 0.1 M sodium phosphate buffer, 0.01 M EDTA, pH 7.0, temperature not specified in the publication) [Pseudomonas sp.]
kcat: 2.8 s-1 for NAD+ (mutant enzyme F290N, in 0.1 M sodium phosphate buffer, 0.01 M EDTA, pH 7.0, temperature not specified in the publication) [Glycine max]; 2.9 s-1 for NAD+ (wild type enzyme, in 0.1 M sodium phosphate buffer, 0.01 M EDTA, pH 7.0, temperature not specified in the publication) [Glycine max]; 3.5 s-1 for NAD+ (mutant enzyme F290Q, in 0.1 M sodium phosphate buffer, 0.01 M EDTA, pH 7.0, temperature not specified in the publication) [Glycine max]; 3.5 s-1 for NAD+ (mutant enzyme F290Y, in 0.1 M sodium phosphate buffer, 0.01 M EDTA, pH 7.0, temperature not specified in the publication) [Glycine max]; 3.8 s-1 for NAD+ (mutant enzyme F290A, in 0.1 M sodium phosphate buffer, 0.01 M EDTA, pH 7.0, temperature not specified in the publication) [Glycine max]; 4 s-1 for NAD+ (mutant enzyme F290T, in 0.1 M sodium phosphate buffer, 0.01 M EDTA, pH 7.0, temperature not specified in the publication) [Glycine max]; 4 s-1 for NAD+ (mutant enzyme F311D, in 0.1 M sodium phosphate buffer, 0.01 M EDTA, pH 7.0, temperature not specified in the publication) [Pseudomonas sp.]; 4.1 s-1 for NAD+ (mutant enzyme F290S, in 0.1 M sodium phosphate buffer, 0.01 M EDTA, pH 7.0, temperature not specified in the publication) [Glycine max]; 4.7 s-1 for NAD+ (mutant enzyme F290E, in 0.1 M sodium phosphate buffer, 0.01 M EDTA, pH 7.0, temperature not specified in the publication) [Glycine max]; 5.1 s-1 for NAD+ (mutant enzyme F290D, in 0.1 M sodium phosphate buffer, 0.01 M EDTA, pH 7.0, temperature not specified in the publication) [Glycine max]; 5.4 s-1 for NAD+ (mutant enzyme F311S, in 0.1 M sodium phosphate buffer, 0.01 M EDTA, pH 7.0, temperature not specified in the publication) [Pseudomonas sp.]; 5.5 s-1 for NAD+ (mutant enzyme F311N, in 0.1 M sodium phosphate buffer, 0.01 M EDTA, pH 7.0, temperature not specified in the publication) [Pseudomonas sp.]; 7.3 s-1 for NAD+ (mutant enzyme F311Y, in 0.1 M sodium phosphate buffer, 0.01 M EDTA, pH 7.0, temperature not specified in the publication) [Pseudomonas sp.]; 7.3 s-1 for NAD+ (wild type enzyme, in 0.1 M sodium phosphate buffer, 0.01 M EDTA, pH 7.0, temperature not specified in the publication) [Pseudomonas sp.]
Variants: F290A (the thermal stability of the mutant increases 1.3fold compared to the wild type enzyme) [Glycine max]; F290D (the thermal stability of the mutant increases 61fold compared to the wild type enzyme) [Glycine max]; F290E (the thermal stability of the mutant increases 55fold compared to the wild type enzyme) [Glycine max]; F290N (the thermal stability of the mutant increases 12.3fold compared to the wild type enzyme) [Glycine max]; F290Q (the thermal stability of the mutant increases 5.1fold compared to the wild type enzyme) [Glycine max]; F290S (the thermal stability of the mutant increases 4.8fold compared to the wild type enzyme) [Glycine max]; F290T (the thermal stability of the mutant increases 5fold compared to the wild type enzyme) [Glycine max]; F290Y (the thermal stability of the mutant increases 1.4fold compared to the wild type enzyme) [Glycine max]; F311D (the thermal stability of the mutant increases 2.42fold compared to the wild type enzyme) [Pseudomonas sp.]; F311N (the thermal stability of the mutant decreases 0.49fold compared to the wild type enzyme) [Pseudomonas sp.]; F311S (the thermal stability of the mutant decreases 0.52fold compared to the wild type enzyme) [Pseudomonas sp.]; F311Y (the thermal stability of the mutant increases 1.59fold compared to the wild type enzyme) [Pseudomonas sp.]
Names used: FDH [Glycine max, Pseudomonas sp.]; NAD+-dependent formate dehydrogenase [Glycine max, Pseudomonas sp.]

Hartmann, T.; Schrapers, P.; Utesch, T.; Nimtz, M.; Rippers, Y.; Dau, H.; Mroginski, M.A.; Haumann, M.; Leimkuehler, S. The molybdenum active site of formate dehydrogenase is capable of catalyzing C-H bond cleavage and oxygen atom transfer reactions (2016), Biochemistry, 55, 2381-2389.
Organisms: Rhodobacter capsulatus
Substrates and products: formate + NAD+ -> CO2 + NADH + H+; the enzyme also exhibits nitrate reductase activity with methyl viologen as cosubstrate
Cofactors: molybdenum cofactor; NAD+
Inhibitors (-): iodoacetamide; nitrate (competitive inhibitor)
Ki: 1.6 mM for nitrate (wild type enzyme, at pH 9.0 and 25°C)
KM: 0.19 mM for formate (wild type enzyme, at pH 9.0 and 25°C); 3.6 mM for formate (mutant enzyme H387M, at pH 9.0 and 25°C); 27.5 mM for formate (mutant enzyme H387K, at pH 9.0 and 25°C); 362 mM for formate (mutant enzyme R587K, at pH 9.0 and 25°C)
kcat: 0.9 s-1 for formate (mutant enzyme H387K, at pH 9.0 and 25°C); 11.2 s-1 for formate (mutant enzyme R587K, at pH 9.0 and 25°C); 33.7 s-1 for formate (mutant enzyme H387M, at pH 9.0 and 25°C); 35.4 s-1 for formate (wild type enzyme, at pH 9.0 and 25°C)
kcat/KM: 0.032 mM-1 s-1 for formate (mutant enzyme R587K, at pH 9.0 and 25°C); 0.033 mM-1 s-1 for formate (mutant enzyme H387K, at pH 9.0 and 25°C); 9.38 mM-1 s-1 for formate (mutant enzyme H387M, at pH 9.0 and 25°C); 186.4 mM-1 s-1 for formate (wild type enzyme, at pH 9.0 and 25°C)
Variants: C386S (inactive); H387F (inactive); H387K (the mutant shows about 6200fold decreased catalytic efficiency compared to the wild type enzyme); H387M (the mutant shows about 20fold decreased catalytic efficiency compared to the wild type enzyme); H387M/R587T (inactive); H387R (inactive); R587K (the mutant shows about 6200fold decreased catalytic efficiency compared to the wild type enzyme); R587T (inactive)
pH optimum: 9
Names used: FDH